A compound

## Properties
- Formula: C14H11NO2
- Exact mass: 225.0790
- Mol weight: 225.24

Name of this compound: Murrayanine
KEGG compound C09228
Also called: 9H-Carbazole-3-carboxaldehyde, 1-methoxy-

## Cross-references
- CAS: 723-97-7
- PubChem: 11419
- KNApSAcK: C00001753
- NIKKAJI: J14.178J
